azilsartan
Homo sapiens, Comparative Toxicogenomics Database, MeSH C521273

Interactions in context:
- [Zinc Sulfate binds to azilsartan] which results in increased expression of BAX protein (PMID 29408668)
- [Zinc Sulfate binds to azilsartan] which results in decreased expression of BCL2L1 protein (PMID 29408668)
- [Zinc Sulfate binds to azilsartan] which results in increased expression of CASP9 protein (PMID 29408668)

Effects on cell and tissue processes:
- [Zinc Sulfate binds to azilsartan] which results in increased apoptotic process, in A549 Cells (PMID 29408668)
- Acetylcysteine inhibits the reaction [[Zinc Sulfate binds to azilsartan] which results in decreased cell growth], in A549 Cells (PMID 29408668)
- [Zinc Sulfate binds to azilsartan] which results in decreased cell growth, in A549 Cells (PMID 29408668)
- azilsartan results in decreased glutathione biosynthetic process, in A549 Cells (PMID 29408668)
- [Zinc Sulfate binds to azilsartan] which results in decreased glutathione biosynthetic process, in A549 Cells (PMID 29408668)
- Acetylcysteine inhibits the reaction [azilsartan results in increased reactive oxygen species biosynthetic process], in A549 Cells (PMID 29408668)
- Acetylcysteine inhibits the reaction [[Zinc Sulfate binds to azilsartan] which results in increased reactive oxygen species biosynthetic process], in A549 Cells (PMID 29408668)
- azilsartan results in increased reactive oxygen species biosynthetic process, in A549 Cells (PMID 29408668)
- [Zinc Sulfate binds to azilsartan] which results in increased reactive oxygen species biosynthetic process, in A549 Cells (PMID 29408668)
- Zinc Sulfate inhibits the reaction [azilsartan results in increased reactive oxygen species biosynthetic process], in A549 Cells (PMID 29408668)
